MNXR189016: EX hnifedipine

Reaction: monohydroxylated nifedipine (MNXM1104221) [side 1] = monohydroxylated nifedipine (MNXM1104221) [side 2]
Mass and charge balanced. Transport between compartments.

The same reaction in each source database:
- BiGG EX_hnifedipine_e (EX hnifedipine): Hnifedipine c [model boundary] = Hnifedipine c [extracellular]
- BiGG HMR_8056 (HMR 8056): Hnifedipine c [extracellular] = Hnifedipine c [cytosol]
- VMH HMR_8056: hydroxy nifedipine [cytosol] => hydroxy nifedipine [extracellular]
